Relations of Homo sapiens YPEL5P2 in Comparative Toxicogenomics Database, through Pathway Commons

YPEL5P2 is affected by propanal [PMID 26079696].